EC 3.5.1.1: asparaginase (BRENDA) (part 1 of 10)
Reaction: L-asparagine + H2O = L-aspartate + NH3
Class: Hydrolases > Acting on carbon-nitrogen bonds, other than peptide bonds > In linear amides
Synonyms: 14270 ASNase, alpha-asparaginase, AnsA, ansA3, ansZ, Asn, ASNase, ASNase1, ASNase3, asparaginase, asparaginase II, asparagine amidohydrolase, ASPG, ASPG II, ASPGA1, ASPGB1, At3g16150, colaspase, crasnitin, DiAsp, EcAII, EcAIII, EcaL-ASNase, ECAR-LANS, elspar, ErA, Erwinase, glutaminase-free L-asparaginase, glutamine-(asparagin-)ase, HPA, L-ASNase, L-asparaginase, L-asparaginase I, L-asparaginase II, L-asparaginase III, L-asparaginase type II, L-asparaginase type III, L-asparaginase-I, L-asparaginase-II, L-asparagine amidohydrolase, L-asparagine amino hydrolase, L-asparagine aminohydrolase, leunase, PfA, PhA, potassium-dependent asparaginase, potassium-independent asparaginase, potassium-independent L-asparaginase, SGR ASNase, type I L-asparaginase, type II L-asparaginase, Ypa
BRENDA pathways: aspartate and asparagine metabolism; degradation of aromatic, nitrogen containing compounds; glutamate and glutamine metabolism
KEGG pathways: Alanine, aspartate and glutamate metabolism; Biosynthesis of secondary metabolites; Cyanoamino acid metabolism; Microbial metabolism in diverse environments
MetaCyc pathways: L-asparagine biosynthesis III (tRNA-dependent); L-asparagine degradation I; L-asparagine degradation III (mammalian); L-citrulline biosynthesis; L-glutamate biosynthesis I; L-glutamine degradation I; acrylonitrile degradation I; ammonia assimilation cycle III; glutaminyl-tRNAgln biosynthesis via transamidation; superpathway of L-aspartate and L-asparagine biosynthesis

Protein in Escherichia coli: studied in [Wriston 1985, Handschumacher 1977, Wriston 1971, Newsted 1995, Iiboshi 1999, Kozak 2002, Sanches 2003, Derst 2000, Zhang 2004a, Zhang 2004b, Appel 2006, Reinert 2006, Gaofu 2005, Jianhua 2006, Michalska 2008a, Li 2007, Fu 2007, Yun 2007, Bunpo 2008, Yong 2008, Nath 2009, Wei 2008, Teodor 2009, Appel 2008, Qiao 2010]; studied in [Offman 2011, Dumina 2023]; K-12; EC-I [Wriston 1973]; ansB (P00805) [Kozak 2000, Jaskolski 2001, Michalska 2006b, Borek 2014, Kim 2015, Anishkin 2015, Maggi 2017]; highest yield in aerobically grown cells in corn steep medium, addition of L-glutamic acid, L-methionine, and lactic acid enhances enzyme production, addition of glucose or sodium depresses enzyme production [Roberts 1968]; isozyme II [Khushoo 2004]; strain W and strain K-12 [Verma 2007]; iaaA (P37595) [Michalska 2008b]; C0KWF5 [Zhang 2017]
Natural substrates and products in Escherichia coli: L-Asn + H2O -> L-Asp + NH3 [Roberts 1968]; L-asparagine + H2O -> L-aspartate + NH3 [Zhang 2004a, Zhang 2004b, Reinert 2006, Gaofu 2005, Khushoo 2004, Borek 2014, Dumina 2023]; L-asparagine + H2O -> L-aspartate + NH3 (the enzyme reduces alpha-antiplasmin and plasminogen levels in human patients with acute lymphoblastic leukemia) [Appel 2006]; residues 195RKH197 are critical for enzyme antigenicity [Jianhua 2006]; L-asparaginase from Escherichia coli is more immuno-depressive and immunotoxic than that from Erwinia carotovora [Verma 2007]
Substrates and products in Escherichia coli: beta-cyano-L-Ala + H2O -> ? (beta-cyano-L-Ala) [Wriston 1985, Wriston 1973]; L-Asn + H2O -> L-Asp + NH3 [Wriston 1985, Handschumacher 1977, Wriston 1973, Wriston 1971, Newsted 1995, Kozak 2000, Iiboshi 1999, Derst 2000]; D-Asn + H2O -> D-Asp + NH3 (2% of the activity with D-Asn) [Handschumacher 1977]; beta-cyano-L-Ala + H2O -> ? (at 2.4% of the activity with L-Asn) [Wriston 1973]; D-Asn + H2O -> D-Asp + NH3 (at 5% of the activity with L-Asn) [Wriston 1973]; diazo-4-oxo-L-norvaline + H2O -> 5-hydroxy-4-oxo-L-norvaline + NH3 [Wriston 1973]; L-Gln + H2O -> L-Glu + NH3 (at 4% of the activity with L-asparagine) [Wriston 1973]; beta-cyano-L-Ala + H2O -> ? [Wriston 1971]; D-Asn + H2O -> D-Asp + NH3 [Wriston 1971]; L-Asp + H2O -> ? [Wriston 1971]; L-Gln + H2O -> L-Glu + NH3 [Wriston 1971, Derst 2000]; enzyme has antitumor activity [Wriston 1971]; the enzyme selectively inhibits rapamycin-targeted signaling pathway in leukemic cell lines, the enzyme suppresses synthesis of ribosomal proteins at the level of mRNA translation [Iiboshi 1999]; L-aspartyl-beta-hydroxamate + H2O -> L-Asp + hydroxylamine [Derst 2000]; L-asparagine + H2O -> L-aspartate + NH3 [Appel 2006, Li 2007, Qiao 2010, Anishkin 2015, Zhang 2017, Maggi 2017]; L-asparagine + H2O -> L-aspartic acid + NH3 [Nath 2009, Wei 2008, Teodor 2009]; L-glutamine + H2O -> L-glutamic acid + NH3 [Nath 2009]; L-glutamine + H2O -> L-glutamate + NH3 (reaction of EC 3.5.1.2) [Anishkin 2015, Maggi 2017]
Metals and ions in Escherichia coli: Zn2+ (contains zinc) [Borek 2014]
Inhibitors (-) in Escherichia coli: 5-Diazo-4-oxo-L-norvaline [Handschumacher 1977, Wriston 1973, Wriston 1971]; L-Asn (inhibits hydrolysis of diazo-4-oxo-L-norvaline) [Wriston 1973]; L-Asp (product inhibition at pH 8.5) [Wriston 1973]; Dimethylsulfoxide [Wriston 1971]; NH4+ (product inhibition at pH 8.5) [Wriston 1971]; Glutaraldehyde (inhibits the enzyme during immobilization at concentrations above 0.2%) [Zhang 2004a]; Trypsin (the free enzyme is completely inactivated by trypsin within 10 min, while the immobilized enzyme is stable for 240 min with loss of 30% activity) [Zhang 2004a]; cyclo-(Pro-Phe) (21% inhibition at 0.02 mM) [Zhang 2017]; cyclo-(Pro-Tyr) (21% inhibition at 0.002 mM) [Zhang 2017]
KM in Escherichia coli: 0.0125 mM for L-asparagine [Wriston 1985, Wriston 1973]; 0.0095 mM for diazo-4-oxo-L-norvaline [Wriston 1973]; 0.0115 mM for Asn [Wriston 1973]; 6.26 mM for Gln [Wriston 1973]; 0.011 mM for L-aspartyl-beta-hydroxamate (pH 7.0, 25°C, mutant enzyme V27L) [Derst 2000]; 0.015 mM for Asn (pH 7.0, 25°C, wild-type enzyme) [Derst 2000]; 0.015 mM for L-aspartyl-beta-hydroxamate (pH 7.0, 25°C, mutant enzyme V27M) [Derst 2000]; 0.035 mM for L-Gln (pH 7.0, 25°C, wild-type enzyme) [Derst 2000]; 0.035 mM for L-aspartyl-beta-hydroxamate (pH 7.0, 25°C, wild-type enzyme) [Derst 2000]; 0.037 mM for L-aspartyl-beta-hydroxamate (pH 7.0, 25°C, mutant enzyme Q59E) [Derst 2000]; 0.04 mM for L-aspartyl-beta-hydroxamate (pH 7.0, 25°C, mutant enzyme G88A) [Derst 2000]; 0.05 mM for L-aspartyl-beta-hydroxamate (pH 7.0, 25°C, mutant enzyme G57V) [Derst 2000]; 0.05 mM for L-aspartyl-beta-hydroxamate (pH 7.0, 25°C, mutant enzyme G88I) [Derst 2000]; 0.056 mM for L-aspartyl-beta-hydroxamate (pH 7.0, 25°C, mutant enzyme N248D) [Derst 2000]; 0.069 mM for L-aspartyl-beta-hydroxamate (pH 7.0, 25°C, mutant enzyme G57A) [Derst 2000]; 0.07 mM for L-aspartyl-beta-hydroxamate (pH 7.0, 25°C, mutant enzyme G11V) [Derst 2000]; 0.082 mM for L-aspartyl-beta-hydroxamate (pH 7.0, 25°C, mutant enzyme G57L) [Derst 2000]; 0.095 mM for Asn (pH 7.0, 25°C, mutant enzyme N248A) [Derst 2000]; 0.13 mM for L-aspartyl-beta-hydroxamate (pH 7.0, 25°C, mutant enzyme G11L) [Derst 2000]; 0.14 mM for L-aspartyl-beta-hydroxamate (pH 7.0, 25°C, mutant enzyme N248W) [Derst 2000]; 0.15 mM for L-aspartyl-beta-hydroxamate (pH 7.0, 25°C, mutant enzyme N248Q) [Derst 2000]; 0.19 mM for L-aspartyl-beta-hydroxamate (pH 7.0, 25°C, mutant enzyme N248A) [Derst 2000]; 0.21 mM for L-aspartyl-beta-hydroxamate (pH 7.0, 25°C, mutant enzyme N248G) [Derst 2000]; 1.8 mM for L-aspartyl-beta-hydroxamate (pH 7.0, 25°C, mutant enzyme Q59G) [Derst 2000]; 1.9 mM for L-aspartyl-beta-hydroxamate (pH 7.0, 25°C, mutant enzyme Q59A) [Derst 2000]; 2-3 mM for L-Gln (pH 7.0, 25°C, mutant enzyme Q59E) [Derst 2000]; 2.4 mM for L-Gln (pH 7.0, 25°C, mutant enzyme G57V) [Derst 2000]; 3.5 mM for L-Gln (pH 7.0, 25°C, mutant enzyme N248D) [Derst 2000]; 4 mM for L-Gln (pH 7.0, 25°C, mutant enzyme V27M) [Derst 2000]; 4.4 mM for L-Gln (pH 7.0, 25°C, mutant enzyme V27L) [Derst 2000]; 5.7 mM for L-Gln (pH 7.0, 25°C, mutant enzyme G57A) [Derst 2000]; 6 mM for L-Gln (pH 7.0, 25°C, mutant enzyme N248G) [Derst 2000]; 10 mM for L-Gln (pH 7.0, 25°C, mutant enzyme Q59A) [Derst 2000]
KM in Escherichia coli: 16 mM for L-Gln (pH 7.0, 25°C, mutant enzyme N248A) [Derst 2000]; 21 mM for L-Gln (pH 7.0, 25°C, mutant enzyme N248Q) [Derst 2000]; 50 mM for L-Gln (pH 7.0, 25°C, mutant enzyme Q59G) [Derst 2000]; 70 mM for L-Gln (pH 7.0, 25°C, mutant enzyme N248E) [Derst 2000]; the Km of the immobilized enzyme is 8fold lower compared to the free enzyme [Zhang 2004a]; 5.1 mM for L-asparagine (37°C, pH 8.0, mutant enzyme D178P) [Li 2007]; 5.3 mM for L-asparagine (37°C, pH 8.0, wild-type enzyme) [Li 2007]; 0.442 mM for L-asparagine (Vmax: 0.0699 mM/min, 37°C, pH not specified in the publication) [Qiao 2010]; 0.018 mM for L-asparagine (K0.5 value, Hill coefficient 1.5, pH 8.0, 37°C) [Anishkin 2015]; 0.021 mM for L-asparagine (K0.5 value, Hill coefficient 1.4, presence of 0.3 mM Gln, pH 8.0, 37°C) [Anishkin 2015]; 0.025 mM for L-asparagine (K0.5 value, Hill coefficient 1.4, presence of 0.9 mM Gln, pH 8.0, 37°C) [Anishkin 2015]; 0.068 mM for L-asparagine (K0.5 value, Hill coefficient 1.0, presence of 8 mM Gln, pH 8.0, 37°C) [Anishkin 2015]; 1.6 mM for L-glutamine (K0.5 value, Hill coefficient 1.1, pH 8.0, 37°C) [Anishkin 2015]; 0.3 mM for L-asparagine (pH 8.0, 45°C) [Zhang 2017]; 0.03 mM for L-asparagine (wild-type, pH not specified in the publication, temperature not specified in the publication) [Maggi 2017]; 0.03 mM for L-asparagine (mutant N24S, pH not specified in the publication, temperature not specified in the publication) [Maggi 2017]; 3.95 mM for L-glutamine (wild-type, pH not specified in the publication, temperature not specified in the publication) [Maggi 2017]; 4.14 mM for L-glutamine (mutant N24S, pH not specified in the publication, temperature not specified in the publication) [Maggi 2017]
kcat in Escherichia coli: turnover numbers for L-aspartyl-beta-hydroxamate with mutant enzyme G11L and G88I are below 0.01 per sec [Derst 2000]; 0.001 s-1 for L-Gln (pH 7.0, 25°C, mutant enzyme Q59A) [Derst 2000]; 0.0024 s-1 for L-Gln (pH 7.0, 25°C, mutant enzyme Q59E) [Derst 2000]; 0.0029 s-1 for L-Gln (pH 7.0, 25°C, mutant enzyme N248A) [Derst 2000]; 0.004 s-1 for L-aspartyl-beta-hydroxamate (pH 7.0, 25°C, mutant enzyme G88A) [Derst 2000]; 0.0046 s-1 for L-Gln (pH 7.0, 25°C, mutant enzyme N248G) [Derst 2000]; 0.006 s-1 for L-Gln (pH 7.0, 25°C, mutant enzyme G57V) [Derst 2000]; 0.0068 s-1 for L-Gln (pH 7.0, 25°C, mutant enzyme N248D) [Derst 2000]; 0.01 s-1 for L-Gln (pH 7.0, 25°C, mutant enzyme G57A) [Derst 2000]; 0.01 s-1 for L-Gln (pH 7.0, 25°C, mutant enzyme Q59G) [Derst 2000]; 0.019 s-1 for L-Gln (pH 7.0, 25°C, mutant enzyme N248E) [Derst 2000]; 0.032 s-1 for L-Gln (pH 7.0, 25°C, mutant enzyme N248Q) [Derst 2000]; 0.032 s-1 for L-Gln (pH 7.0, 25°C, mutant enzyme V27M) [Derst 2000]; 0.091 s-1 for L-Gln (pH 7.0, 25°C, mutant enzyme V27L) [Derst 2000]; 0.11 s-1 for L-aspartyl-beta-hydroxamate (pH 7.0, 25°C, mutant enzyme G11V) [Derst 2000]; 0.143 s-1 for L-aspartyl-beta-hydroxamate (pH 7.0, 25°C, mutant enzyme Q59G) [Derst 2000]; 0.2 s-1 for L-aspartyl-beta-hydroxamate (pH 7.0, 25°C, mutant enzyme G57L) [Derst 2000]; 0.33 s-1 for L-Gln (pH 7.0, 25°C, wild-type enzyme) [Derst 2000]; 0.46 s-1 for L-aspartyl-beta-hydroxamate (pH 7.0, 25°C, mutant enzyme N248D) [Derst 2000]; 0.86 s-1 for L-aspartyl-beta-hydroxamate (pH 7.0, 25°C, mutant enzyme G57V) [Derst 2000]; 2 s-1 for L-aspartyl-beta-hydroxamate (pH 7.0, 25°C, mutant enzyme Q59E) [Derst 2000]; 7 s-1 for Asn (pH 7.0, 25°C, mutant enzyme N248A) [Derst 2000]; 9.7 s-1 for L-aspartyl-beta-hydroxamate (pH 7.0, 25°C, mutant enzyme Q59A) [Derst 2000]; 10.3 s-1 for L-aspartyl-beta-hydroxamate (pH 7.0, 25°C, mutant enzyme V27L) [Derst 2000]; 10.8 s-1 for L-aspartyl-beta-hydroxamate (pH 7.0, 25°C, mutant enzyme V27M) [Derst 2000]; 15.4 s-1 for L-aspartyl-beta-hydroxamate (pH 7.0, 25°C, mutant enzyme G57A) [Derst 2000]; 21 s-1 for L-aspartyl-beta-hydroxamate (pH 7.0, 25°C, mutant enzyme N248Q) [Derst 2000]; 23 s-1 for L-aspartyl-beta-hydroxamate (pH 7.0, 25°C, mutant enzyme N248G) [Derst 2000]; 24 s-1 for Asn (pH 7.0, 25°C, wild-type enzyme) [Derst 2000]; 26 s-1 for L-aspartyl-beta-hydroxamate (pH 7.0, 25°C, mutant enzyme N248W) [Derst 2000]; 27 s-1 for L-aspartyl-beta-hydroxamate (pH 7.0, 25°C, mutant enzyme N248A) [Derst 2000]
kcat in Escherichia coli: 29 s-1 for L-aspartyl-beta-hydroxamate (pH 7.0, 25°C, wild-type enzyme) [Derst 2000]; 0.0027 s-1 for L-asparagine (37°C, pH 8.0, wild-type enzyme and mutant enzyme D178P) [Li 2007]; 2.2 s-1 for L-glutamine (pH 8.0, 37°C) [Anishkin 2015]; 48 s-1 for L-asparagine (presence of 8 mM Gln, pH 8.0, 37°C) [Anishkin 2015]; 60 s-1 for L-asparagine (pH 8.0, 37°C) [Anishkin 2015]; 67 s-1 for L-asparagine (presence of 0.9 mM Gln, pH 8.0, 37°C) [Anishkin 2015]; 72 s-1 for L-asparagine (presence of 0.3 mM Gln, pH 8.0, 37°C) [Anishkin 2015]; 0.51 s-1 for L-glutamine (wild-type, pH not specified in the publication, temperature not specified in the publication) [Maggi 2017]; 0.53 s-1 for L-glutamine (mutant N24S, pH not specified in the publication, temperature not specified in the publication) [Maggi 2017]; 58.8 s-1 for L-asparagine (mutant N24S, pH not specified in the publication, temperature not specified in the publication) [Maggi 2017]; 59.8 s-1 for L-asparagine (wild-type, pH not specified in the publication, temperature not specified in the publication) [Maggi 2017]
kcat/KM in Escherichia coli: 710 mM-1 s-1 for L-asparagine (using K0.5 value, Hill coefficient 1.0, presence of 8 mM Gln, pH 8.0, 37°C) [Anishkin 2015]; 1400 mM-1 s-1 for L-glutamine (using K0.5 value, Hill coefficient 1.1, pH 8.0, 37°C) [Anishkin 2015]; 2700 mM-1 s-1 for L-asparagine (using K0.5 value, Hill coefficient 1.4, presence of 0.9 mM Gln, pH 8.0, 37°C) [Anishkin 2015]; 3300 mM-1 s-1 for L-asparagine (using K0.5 value, Hill coefficient 1.5, pH 8.0, 37°C) [Anishkin 2015]; 3400 mM-1 s-1 for L-asparagine (using K0.5 value, Hill coefficient 1.4, presence of 0.3 mM Gln, pH 8.0, 37°C) [Anishkin 2015]; 0.13 mM-1 s-1 for L-glutamine (wild-type, pH not specified in the publication, temperature not specified in the publication) [Maggi 2017]; 0.13 mM-1 s-1 for L-glutamine (mutant N24S, pH not specified in the publication, temperature not specified in the publication) [Maggi 2017]; 1782 mM-1 s-1 for L-asparagine (mutant N24S, pH not specified in the publication, temperature not specified in the publication) [Maggi 2017]; 1975 mM-1 s-1 for L-asparagine (wild-type, pH not specified in the publication, temperature not specified in the publication) [Maggi 2017]
Specific activity in Escherichia coli: 620 µmol/min/mg (pH 8.0, 37°C) [Roberts 1968]; 190 µmol/min/mg (purified recombinant enzyme) [Khushoo 2004]; 200 µmol/min/mg (purified native enzyme) [Khushoo 2004]; 103 µmol/min/mg (mutant N24S, pH not specified in the publication, temperature not specified in the publication) [Maggi 2017]; 105 µmol/min/mg (wild-type, pH not specified in the publication, temperature not specified in the publication) [Maggi 2017]
Function in Escherichia coli: metabolism (L-asparaginase is degraded by leukemic lysosomal cysteine proteases) [Offman 2011]
Localisation in Escherichia coli: periplasm [Newsted 1995, Gaofu 2005, Michalska 2006b, Borek 2014]; cytoplasm [Yun 2007]
Source tissue in Escherichia coli: commercial preparation [Zhang 2004a, Appel 2006, Reinert 2006]; the synthesis of L-asparaginase in Escherichia coli W and Escherichia coli K-12 is almost completely suppressed if glucose is added at a concentration of 0.5% to the growth medium. Organic acids and amino acids such as L-leucine and L-methionine enhance production of L-asparaginase. n-Dodecane at 6% increases cell concentration by 12.7% and production of L-asparaginase by 21% to give 60.8 IU/ml in the fermentation medium [Verma 2007]
Variants in Escherichia coli: S58A (crystallization of the mutant L-asparaginase II) [Newsted 1995]; G11V (518fold decrease in the ratio of turnover number to Km-value for L-aspartic acid beta-hydroxamate as substrate compared to wild-type value) [Derst 2000]; G57A (3.8fold decrease in the ratio of turnover number to Km-value for L-aspartic acid beta-hydroxamate as substrate compared to wild-type value, 5.2fold decrease in the ratio of turnover number to Km-value for L-aspartic acid beta-hydroxamate as substrate compared to wild-type value) [Derst 2000]; G57L (346fold decrease in the ratio of turnover number to Km-value for L-aspartic acid beta-hydroxamate as substrate compared to wild-type value) [Derst 2000]; G57V (48.8fold decrease in the ratio of turnover number to Km-value for L-aspartic acid beta-hydroxamate as substrate compared to wild-type value, 37fold decrease in the ratio of turnover number to Km-value for L-aspartic acid beta-hydroxamate as substrate compared to wild-type value) [Derst 2000]; G88A (8300fold decrease in the ratio of turnover number to Km-value for L-aspartic acid beta-hydroxamate as substrate compared to wild-type value) [Derst 2000]; N248A (5.9fold decrease in the ratio of turnover number to Km-value for L-aspartic acid beta-hydroxamate as substrate compared to wild-type value, 4657fold decrease in the ratio of turnover number to Km-value for L-aspartic acid beta-hydroxamate as substrate compared to wild-type value. Loss in transition state stabilization is 15 kJ per mol for L-glutamine, 4 kJ per mol for L-aspartic beta-hydroxamate and 7 kJ per mol for L-asparagine) [Derst 2000]; N248D (10.18fold decrease in the ratio of turnover number to Km-value for L-aspartic acid beta-hydroxamate as substrate compared to wild-type value, 49fold decrease in the ratio of turnover number to Km-value for L-aspartic acid beta-hydroxamate as substrate compared to wild-type value. Loss in transition state stabilization is 10 kJ per mol for L-glutamine and 6 kJ per mol for L-aspartic beta-hydroxamate) [Derst 2000]; N248E (4.4fold decrease in the ratio of turnover number to Km-value for L-aspartic acid beta-hydroxamate as substrate compared to wild-type value, 34.4fold decrease in the ratio of turnover number to Km-value for L-aspartic acid beta-hydroxamate as substrate compared to wild-type value. Loss in transition state stabilization is 9 kJ per mol for L-glutamine and 4 kJ per mol for L-aspartic beta-hydroxamate) [Derst 2000]; N248G (7.5fold decrease in the ratio of turnover number to Km-value for L-aspartic acid beta-hydroxamate as substrate compared to wild-type value, 116fold decrease in the ratio of turnover number to Km-value for L-aspartic acid beta-hydroxamate as substrate compared to wild-type value. Loss in transition state stabilization is 12 kJ per mol for L-glutamine and 5 kJ per mol for L-aspartic beta-hydroxamate) [Derst 2000]
Variants in Escherichia coli: N248Q (5.9fold decrease in the ratio of turnover number to Km-value for L-aspartic acid beta-hydroxamate as substrate compared to wild-type value, 6.2fold decrease in the ratio of turnover number to Km-value for L-aspartic acid beta-hydroxamate as substrate compared to wild-type value. Loss in transition state stabilization is 10 kJ per mol for L-glutamine and 4 kJ per mol for L-aspartic beta-hydroxamate) [Derst 2000]; Q59A (163fold decrease in the ratio of turnover number to Km-value for L-aspartic acid beta-hydroxamate as substrate compared to wild-type value, 930fold decrease in the ratio of turnover number to Km-value for L-aspartic acid beta-hydroxamate as substrate compared to wild-type value. Loss in transition state stabilization is 17 kJ per mol for L-glutamine and 13 kJ per mol for L-aspartic beta-hydroxamate) [Derst 2000]; Q59E (15.4fold decrease in the ratio of turnover number to Km-value for L-aspartic acid beta-hydroxamate as substrate compared to wild-type value, 93fold decrease in the ratio of turnover number to Km-value for L-aspartic acid beta-hydroxamate as substrate compared to wild-type value. Loss in transition state stabilization is 7 kJ per mol for L-glutamine and 11 kJ per mol for L-aspartic beta-hydroxamate) [Derst 2000]; Q59G (105fold decrease in the ratio of turnover number to Km-value for L-aspartic acid beta-hydroxamate as substrate compared to wild-type value, 465fold decrease in the ratio of turnover number to Km-value for L-aspartic acid beta-hydroxamate as substrate compared to wild-type value. Loss in transition state stabilization is 15 kJ per mol for L-glutamine and 12 kJ per mol for L-aspartic beta-hydroxamate) [Derst 2000]; V27L (1.13fold increase in the ratio of turnover number to Km-value for L-aspartic acid beta-hydroxamate as substrate compared to wild-type value, 4.4fold decrease in the ratio of turnover number to Km-value for L-aspartic acid beta-hydroxamate as substrate compared to wild-type value) [Derst 2000]; V27M (1.5fold decrease in the ratio of turnover number to Km-value for L-aspartic acid beta-hydroxamate as substrate compared to wild-type value, 11.6fold decrease in the ratio of turnover number to Km-value for L-aspartic acid beta-hydroxamate as substrate compared to wild-type value) [Derst 2000]; covalent immobilization of L-asparaginase on poorly soluble microparticles of the natural silk sericin protein, MW 50-200 kDa, from Bomby mori, best at 0.15% glutaraldehyde in 50 mM citrate buffer, pH 8.6, method optimization and biochemical properties of the enzyme-conjugate, overview [Zhang 2004a]
Variants in Escherichia coli: reduction of the allergenic potential of the enzyme as therapeutic agent by chemical modification of the enzyme with 2,4-bis(O-methoxypolyethyleneglycol)-6-chloro-S-triazine, mPEG2, in presence of L-asparagine, optimally with a mPEG2/-NH2 molar ratio of 10, the modified enzyme retains 33% of initial enzymatic activity with complete abolishment of immunogenicity, in vitro half-life increments from 4.6 h to 33 h is obtained, method overview [Zhang 2004b]; applicated to mice, the enzyme abolishes serum asparagine and glutamine, and reduces protein synthesis in liver, and spleen, but not in pancreas via increase dephosphorylation of the translation factor eIF2, overview [Reinert 2006]; construction of a chimeric enzyme composed of asparaginase, a tetanus toxin peptide spacer, fragment 831-854, and the foreign cholesteryl ester transfer protein C-terminal fragment, targeting to and expression in the periplasm of Escherichia coli [Gaofu 2005]; R195A/K196A/H197A (alanine-scanning mutagenesis for determination of amino acid residues critical for antigenicity, construction of four mutants, the mutants' antigenicity is greatly reduced) [Jianhua 2006]; D178P (mutation enhances the thermostability of the enzyme without changing the activity of the enzyme and thus the therapeutical use of L-asparaginase II might be benefit from these result) [Li 2007]; R240A (mutation increases the [S]0.5 value to 5.9 mM, presumably by reducing the affinity of the site for L-asparagine, although the enzyme retains cooperativity) [Yun 2007]; T162A (mutation results in an active enzyme with no cooperativity) [Yun 2007]; T179A (does not undergo autoprocessing) [Michalska 2008b]; K196A/H197A (investigation of antigenicity, purification of mutant protein) [Wei 2008]; R195A/H197A (investigation of antigenicity, purification of mutant protein) [Wei 2008]; R195A/K196A (investigation of antigenicity, purification of mutant protein) [Wei 2008]; R195A/K196A/H197A (investigation of antigenicity, purification of mutant protein) [Wei 2008]; N24A (increase in activity compared to wild-type, a unique hydrogen bond network contributes to higher activity) [Offman 2011]; N24A/R195S (activity similar to wild-type) [Offman 2011]; N24A/Y250L (about 75% of wild-type activity. Mutation Y250L is an interface mutation selected to stablize the active tetramer) [Offman 2011]; N24G (mutant has a much higher loop flexibility compared with those of wild-type and the other mutants, and a decreased catalytic activity) [Offman 2011]
Variants in Escherichia coli: N24H (mutant displays low flexibility in the central part of the loop; the C-terminal region of the loop shows high RMSF values that are likely to cause stability problems) [Offman 2011]; N24S/D281E (RMSF profile similar to that of WT, with a slight increase in flexibility for residues 20-24) [Offman 2011]; N24T (increase in activity compared to wild-type. Mutant has very stable lid-loops, resulting in a tightly locked substrate molecule in the active site, stabilized for the catalytic reaction) [Offman 2011]; N24T/R195S (about 85% of wild-type activity. Mutation R195S is an interface mutation selected to stablize the active tetramer) [Offman 2011]; N24T/Y250L (about 70% of wild-type activity. Mutation Y250L is an interface mutation selected to stablize the active tetramer) [Offman 2011]; D90E (active site mutation) [Borek 2014]; N24S (mutant shows completely preserved asparaginase and glutaminase activities, long-term storage stability, improved thermal parameters, and good resistance to proteases derived from leukaemia cells. The mutant displays a modification in the hydrogen bond network related to residue 24, and a general rigidification of the monomer as compared to wild-type) [Maggi 2017]; G57D (the mutant shows increased activity compared to the wild type enzyme) [Dumina 2023]; L305K (the mutant shows wild type activity) [Dumina 2023]
Subunits in Escherichia coli: tetramer (homotetramer with one active center) [Zhang 2004a]; potential rapid pepscan technique for antigen epitope mapping [Gaofu 2005]; tetramer (homotetramer) [Gaofu 2005]; residues 195RKH197 are critical for enzyme antigenicity [Jianhua 2006]; tetramer (4 * 37000, recombinant enzyme, SDS-PAGE) [Khushoo 2004]; homodimer [Michalska 2006b]; x * 37500, SDS-PAGE [Zhang 2017]
Molecular weight in Escherichia coli: 130000 Da (ultracentrifugation) [Wriston 1985, Wriston 1973]; 100000-120000 Da (gel filtration) [Wriston 1973]; 138000-141000 Da [Zhang 2004a]; 37000 Da (4 * 37000, recombinant enzyme, SDS-PAGE) [Khushoo 2004]; 150000 Da (recombinant enzyme, gel filtration) [Khushoo 2004]; 33000 Da (SDS-PAGE, intact precursor molecule, 19000 + 14000 (native protein) after autoproteolysis) [Michalska 2008b]
pH optimum in Escherichia coli: 8 (broad) [Wriston 1985, Wriston 1971]; 8.6 (assay at, immobilized and free enzyme) [Zhang 2004a]; 7 (assay at) [Zhang 2004b]; 8 (assay at) [Gaofu 2005]; 8.6 (assay at) [Khushoo 2004]
Temperature optimum in Escherichia coli: 50 °C (free enzyme) [Zhang 2004a]; 60 °C (immobilized enzyme) [Zhang 2004a]; 37 °C (assay at) [Zhang 2004b, Gaofu 2005, Khushoo 2004, Qiao 2010]; 60 °C (wild-type enzyme) [Li 2007]; 65 °C (mutant enzyme D178P) [Li 2007]; 37 °C [Dumina 2023]
Temperature range in Escherichia coli: 30-80 °C (immobilized enzyme, 60% of maximal activity at 70°C) [Zhang 2004a]; 30-60 °C (free enzyme, inactivation at 70°C) [Zhang 2004a]
Thermal stability in Escherichia coli: 50 °C (30 min, about 20% reduced activity, immobilized enzyme and free enzyme) [Zhang 2004a]; 60 °C (30 min, about 70% reduced activity, immobilized enzyme and free enzyme) [Zhang 2004a]; 70 °C (30 min, about 80% reduced activity, immobilized enzyme and free enzyme) [Zhang 2004a]; 80 °C (30 min, inactivation of immobilized enzyme and free enzyme) [Zhang 2004a]; D178P mutation enhances the thermostability of the enzyme without changing the activity of the enzyme and thus the therapeutical use of L-asparaginase II might be benefit from these result [Li 2007]; 37 °C (activities of wild-type and mutant enzyme D178P are stable for 0-4 h. Thereafter, the residual activity of wild type decreases rapidly. After 6 h incubation, wild type enzyme loses 35% activity. The mutant D178P loses 19% activity) [Li 2007]; 45 °C (60 min, 97% of activity of mutant enzyme D178P remains, 79% of wild-type activity remains) [Li 2007]; 50 °C (60 min, 90% of activity of mutant enzyme D178P remains, 71% of wild-type activity remains) [Li 2007]; 55 °C (60 min, 72% of activity of mutant enzyme D178P remains, 56% of wild-type activity remains) [Li 2007]; 60 °C (60 min, 52% of activity of mutant enzyme D178P remains, 43% of wild-type activity remains) [Li 2007]; 49 °C (melting temperature, wild-type) [Maggi 2017]; 59 °C (melting temperature, mutant N24S) [Maggi 2017]; 37 °C (the half-life of the enzyme at 37°C is 60 min) [Dumina 2023]
Stability in Escherichia coli: reversibly dissociated by urea [Wriston 1973]; the trypsin sensitive enzyme can be rendered trypsin resistant by genetically fusing its gene with that of a single-chain antibody derived from a preselected monoclonal antibody capable of providing protection against trypsin. The chimeric L-asparaginase retains 75% of its original activity upon exposure to trypsin, the native unprotected enzyme is totally inactivated [Newsted 1995]; half-life of immobilized enzyme at 37°C, pH 8.6 is 8 days [Zhang 2004a]
Storage in Escherichia coli: 5°C lyphilyzed enzyme, stable upon storage for at least several weeks [Roberts 1968]; 5°C, sterile enzyme solution with high specific activity, several weeks, no loss of activity [Roberts 1968]; 4°C, after 3 weeks, the residual activity of wild-type enzyme decreases more rapidly compared to the D178P. After 5 weeks, wild-type enzyme loses 80% of its activity, the mutant enzyme D178P loses 58% of its activity [Li 2007]; -40°°C, 1000U/ml in plasma solution, 1 year, no decline in activity [Nath 2009]

References:
[Wriston 1985] Wriston, J.C. Asparaginase (1985), Methods Enzymol., 113, 608-618.
[Handschumacher 1977] Handschumacher, R.E. Active site of L-asparaginase: reaction with diazo-4-oxonorvaline (1977), Methods Enzymol., 46, 432-435.
[Wriston 1973] Wriston, J.C.; Yellin, T.O. L-Asparaginase: a review (1973), Adv. Enzymol. Relat. Areas Mol. Biol., 39, 185-248.
[Wriston 1971] Wriston, J.C. L-Asparaginase (1971), The Enzymes, 3rd Ed. (Boyer, P. D. , ed. ), 4, 101-121.
[Newsted 1995] Newsted, W.J.; Ramjeesingh, M.; Zywulko, M.; Rothstein, S.J.; Shami, E.Y. Engineering resistance to trypsin inactivation into L-asparaginase through the production of a chimeric protein between the enzyme and a protective single-chain antibody (1995), Enzyme Microb. Technol., 17, 575-764.
[Kozak 2000] Kozak, M.; Jaskolski, M. Crystallization and preliminary crystallographic studies of a new crystal form of Escherichia coli L-asparaginase II (Ser58Ala mutant) (2000), Acta Crystallogr. Sect. D, 56, 509-511.
[Iiboshi 1999] Iiboshi, Y.; Papst, P.J.; Hunger, S.P.; Terada, N. L-Asparaginase inhibits the rapamycin-targeted signaling pathway (1999), Biochem. Biophys. Res. Commun., 260, 534-539.
[Kozak 2002] Kozak, M.; Jurga, S. A comparison between the crystal and solution structures of Escherichia coli asparaginase II (2002), Acta Biochim. Pol., 49, 509-513.
[Sanches 2003] Sanches, M.; Barbosa, J.A.; de Oliveira, R.T.; Abrahao Neto, J.; Polikarpov, I. Structural comparison of Escherichia coli L-asparaginase in two monoclinic space groups (2003), Acta Crystallogr. Sect. D, 59, 416-422.
[Jaskolski 2001] Jaskolski, M.; Kozak, M.; Lubkowski, J.; Palm, G.; Wlodawer, A. Structures of two highly homologous bacterial L-asparaginases: a case of enantiomorphic space groups (2001), Acta Crystallogr. Sect. D, D57, 369-377.
[Derst 2000] Derst, C.; Henseling, J.; Rohm, K.H. Engineering the substrate specificity of Escherichia coli asparaginase. II. Selective reduction of glutaminase activity by amino acid replacements at position 248 (2000), Protein Sci., 9, 2009-2017.
[Roberts 1968] Roberts, J.; Burson, G.; Hill, J.M. New procedures for purification of L-asparaginase with high yield from Escherichia coli (1968), J. Bacteriol., 95, 2117-2123.
[Zhang 2004a] Zhang, Y.Q.; Tao, M.L.; Shen, W.D.; Zhou, Y.Z.; Ding, Y.; Ma, Y.; Zhou, W.L. Immobilization of L-asparaginase on the microparticles of the natural silk sericin protein and its characters (2004), Biomaterials, 25, 3751-3759.
[Zhang 2004b] Zhang, J.F.; Shi, L.Y.; Wei, D.Z. Chemical modification of L-asparaginase from Escherichia coli with a modified polyethyleneglycol under substrate protection conditions (2004), Biotechnol. Lett., 26, 753-756.
[Appel 2006] Appel, I.M.; Hop, W.C.; Pieters, R. Changes in hypercoagulability by asparaginase: a randomized study between two asparaginases (2006), Blood Coagul. Fibrinolysis, 17, 139-146.
[Reinert 2006] Reinert, R.B.; Oberle, L.M.; Wek, S.A.; Bunpo, P.; Wang, X.P.; Mileva, I.; Goodwin, L.O.; Aldrich, C.J.; Durden, D.L.; McNurlan, M.A.; Wek, R.C.; Anthony, T.G. Role of glutamine depletion in directing tissue-specific nutrient stress responses to L-asparaginase (2006), J. Biol. Chem., 281, 31222-31233.
[Gaofu 2005] Gaofu, Q.; Jie, L.; Rongyue, C.; Xin, Y.; Dan, M.; Jie, W.; Xiangchun, S.; Qunwei, X.; Roque, R.S.; Xiuyun, Z.; Jingjing, L. Asparaginase display of polypeptides in the periplasm of Escherichia coli: potential rapid pepscan technique for antigen epitope mapping (2005), J. Immunol. Methods, 299, 9-19.
[Jianhua 2006] Jianhua, C.; Yujun, W.; Ruibo, J.; Min, W.; Wutong, W. Probing the antigenicity of E. coli L-asparaginase by mutational analysis (2006), Mol. Biotechnol., 33, 57-65.
[Khushoo 2004] Khushoo, A.; Pal, Y.; Singh, B.N.; Mukherjee, K.J. Extracellular expression and single step purification of recombinant Escherichia coli L-asparaginase II (2004), Protein Expr. Purif., 38, 29-36.
[Michalska 2006b] Michalska, K.; Jaskolski, M. Structural aspects of L-asparaginases, their friends and relations (2006), Acta Biochim. Pol., 53, 627-640.
[Michalska 2008a] Michalska, K.; Borek, D.; Hernandez-Santoyo, A.; Jaskolski, M. Crystal packing of plant-type L-asparaginase from Escherichia coli (2008), Acta Crystallogr. Sect. D, 64, 309-320.
[Verma 2007] Verma, N.; Kumar, K.; Kaur, G.; Anand, S. L-asparaginase: a promising chemotherapeutic agent (2007), Crit. Rev. Biotechnol., 27, 45-62.
[Li 2007] Li, L.; Xie, T.; Li, H.; Qing, C.; Zhang, G.; Sun, M. Enhancing the thermostability of Escherichia coli L-asparaginase II by substitution with Pro in predicted hydrogen-bonded turn structures (2007), Enzyme Microb. Technol., 41, 523-527.
[Fu 2007] Fu, C.H.; Sakamoto, K.M. PEG-asparaginase (2007), Expert. Opin. Pharmacother., 8, 1977-1984.
[Yun 2007] Yun, M.K.; Nourse, A.; White, S.W.; Rock, C.O.; Heath, R.J. Crystal structure and allosteric regulation of the cytoplasmic Escherichia coli L-asparaginase I (2007), J. Mol. Biol., 369, 794-811.
[Bunpo 2008] Bunpo, P.; Murray, B.; Cundiff, J.; Brizius, E.; Aldrich, C.J.; Anthony, T.G. Alanyl-glutamine consumption modifies the suppressive effect of L-asparaginase on lymphocyte populations in mice (2008), J. Nutr., 138, 338-343.
[Yong 2008] Yong, W.; Zheng, W.; Zhu, J.; Zhang, Y.; Wang, X.; Xie, Y.; Lin, N.; Xu, B.; Lu, A.; Li, J. L-Asparaginase in the treatment of refractory and relapsed extranodal NK/T-cell lymphoma, nasal type (2008), Ann. Hematol., 88, 647-652.
[Nath 2009] Nath, C.E.; Dallapozza, L.; Eslick, A.E.; Misra, A.; Carr, D.; Earl, J.W. An isocratic fluorescence HPLC assay for the monitoring of L-asparaginase activity and L-asparagine depletion in children receiving E. coli L-asparaginase for the treatment of acute lymphoblastic leukaemia (2009), Biomed. Chromatogr., 23, 152-159.
[Michalska 2008b] Michalska, K.; Hernandez-Santoyo, A.; Jaskolski, M. The mechanism of autocatalytic activation of plant-type L-asparaginases (2008), J. Biol. Chem., 283, 13388-13397.
[Wei 2008] Wei, Y.; Chen, J.; Jia, R.; Wang, M.; Wu, W. Purification of Escherichia coli L-asparaginase mutants by a native polyacrylamide gel electrophoresis (2008), J. Chromatogr. Sci., 46, 556-559.
[Teodor 2009] Teodor, E.; Litescu, S.C.; Lazar, V.; Somoghi, R. Hydrogel-magnetic nanoparticles with immobilized L-asparaginase for biomedical applications (2009), J. Mater. Sci. Mater. Med., 20, 1307-1314.
[Appel 2008] Appel, I.M.; Hop, W.C.; van Kessel-Bakvis, C.; Stigter, R.; Pieters, R. L-Asparaginase and the effect of age on coagulation and fibrinolysis in childhood acute lymphoblastic leukemia (2008), Thromb. Haemost., 100, 330-337.
[Qiao 2010] Qiao, J.; Qi, L.; Ma, H.; Chen, Y.; Wang, M.; Wang, D. Study on amino amides and enzyme kinetics of L-asparaginase by MCE (2010), Electrophoresis, 31, 1565-1571.
[Offman 2011] Offman, M.N.; Krol, M.; Patel, N.; Krishnan, S.; Liu, J.; Saha, V.; Bates, P.A. Rational engineering of L-asparaginase reveals importance of dual activity for cancer cell toxicity (2011), Blood, 117, 1614-1621.
[Borek 2014] Borek, D.; Kozak, M.; Pei, J.; Jaskolski, M. Crystal structure of active site mutant of antileukemic L-asparaginase reveals conserved zinc-binding site (2014), FEBS J., 281, 4097-4111.
[Kim 2015] Kim, S.K.; Min, W.K.; Park, Y.C.; Seo, J.H. Application of repeated aspartate tags to improving extracellular production of Escherichia coli L-asparaginase isozyme II (2015), Enzyme Microb. Technol., 79-80, 49-54 .
[Anishkin 2015] Anishkin, A.; Vanegas, J.M.; Rogers, D.M.; Lorenzi, P.L.; Chan, W.K.; Purwaha, P.; Weinstein, J.N.; Sukharev, S.; Rempe, S.B. Catalytic role of the substrate defines specificity of therapeutic L-asparaginase (2015), J. Mol. Biol., 427, 2867-2885 .
[Zhang 2017] Zhang, Y.; Li, D.; Li, Y. Expression and purification of L-asparaginase from Escherichia coli and the inhibitory effects of cyclic dipeptides (2017), Nat. Prod. Res., 31, 2099-2106 .
[Maggi 2017] Maggi, M.; Mittelman, S.D.; Parmentier, J.H.; Colombo, G.; Meli, M.; Whitmire, J.M.; Merrell, D.S.; Whitelegge, J.; Scotti, C. A protease-resistant Escherichia coli asparaginase with outstanding stability and enhanced anti-leukaemic activity in vitro (2017), Sci. Rep., 7, 14479 .
[Dumina 2023] Dumina, M.; Zhgun, A. Thermo-L-asparaginases from the role in the viability of thermophiles and hyperthermophiles at high temperatures to a molecular understanding of their thermoactivity and thermostability (2023), Int. J. Mol. Sci., 24, 2674.